cAMP-dependent protein kinase catalytic subunit beta (gene PRKACB, UniProt P05131, BMDBP01158)

Organism: Bos taurus
Type: enzyme
EC: 2.7.11.11
General function: Involved in ATP binding
Specific function: Mediates cAMP-dependent signaling triggered by receptor binding to GPCRs. PKA activation regulates diverse cellular processes such as cell proliferation, the cell cycle, and differentiation and regulation of microtubule dynamics, chromatin condensation and decondensation, nuclear envelope disassembly and reassembly, as well as regulation of intracellular transport mechanisms and ion flux. Regulates the abundance of compartmentalized pools of its regulatory subunits through phosphorylation of PJA2 which binds and ubiquitinates these subunits, leading to their subsequent proteolysis. Phosphorylates GPKOW which regulates its ability to bind RNA.

Reactions
Cyclic AMP => Cyclic AMP + cAMP-dependent protein kinase catalytic subunit beta
Ethylene-responsive transcription factor ESR1 => Ethylene-responsive transcription factor ESR1 + Hydrogen phosphate
Cyclic AMP-responsive element-binding protein 1 => Cyclic AMP-responsive element-binding protein 1 + Hydrogen phosphate
Myosin light chain kinase, smooth muscle => Myosin light chain kinase, smooth muscle + Hydrogen phosphate
Rho guanine nucleotide exchange factor 7 => Rho guanine nucleotide exchange factor 7 with phosphate
RAC-alpha serine/threonine-protein kinase => RAC-alpha serine/threonine-protein kinase with phosphorylation

Associated metabolites
ADP